HP0175-induced autophagy
The Extracytoplasmic Protein Quality Control System in Pathogenic Campylobacterota: Its Role in Bacterial Virulence and Maintaining Cellular Envelope Proteostasis. Renata Godlewska, et al. Int J Mol Sci. 2025 Sep;26(17). PMC12428200, F6

HP0175-induced autophagy. The H. pylori virulence factor HP0175 activates the unfolded protein response (UPR) via the PERK pathway. PERK activation leads to the phosphorylation of eIF2α, which enhances the translation of the transcription factor ATF4. ATF4 promotes the expression of autophagy-related genes, such as ATG5, LC3B, BECN1, ULK1, and CHOP. Consequently, a phagophore is formed and expands into an autophagosome, which engulfs damaged or misfolded cytoplasmic components. The autophagosome then fuses with a lysosome to form an autolysosome (autophagolysosome), where the enclosed material is degraded by the lysosomal enzymes. The arrow with a horizontal bar indicates an inhibitory process

Text mining of the figure suggests these Homo sapiens genes: ELF2, EIF2A, ATF4, ULK1, MAP1LC3B, ATG5
